# methylthioribulose 1-phosphate dehydratase
EC 4.2.1.109
Class: Lyases > Carbon-oxygen lyases > Hydro-lyases
Systematic name: 5-(methylsulfanyl)-D-ribulose-1-phosphate 4-hydro-lyase [5-(methylsulfanyl)-2,3-dioxopentyl-phosphate-forming]
Also called: 1-PMT-ribulose dehydratase; S-methyl-5-thio-D-ribulose-1-phosphate hydro-lyase; S-methyl-5-thio-D-ribulose-1-phosphate 4-hydro-lyase [5-(methylthio)-2,3-dioxopentyl-phosphate-forming]

Reaction
* 5-(methylsulfanyl)-D-ribulose 1-phosphate = 5-(methylsulfanyl)-2,3-dioxopentyl phosphate + H2O

Reactions in KEGG
* S-Methyl-5-thio-D-ribulose 1-phosphate <=> 2,3-Diketo-5-methylthiopentyl-1-phosphate + H2O (R07392)

Substrates
* 5-(methylsulfanyl)-D-ribulose 1-phosphate

Products
* 5-(methylsulfanyl)-2,3-dioxopentyl phosphate; H2O

Pathways
* Cysteine and methionine metabolism (map00270)
* Metabolic pathways (map01100)

Comment
* This enzyme forms part of the methionine-salvage pathway.

Orthologs
* methylthioribulose 1-phosphate dehydratase / enolase-phosphatase E1 (DEP1, K16054): Arabidopsis AT5G53850
* methylthioribulose-1-phosphate dehydratase (mtnB, K08964): human APIP; budding yeast MDE1

History
* EC 4.2.1.109 created 2006

References
* Furfine ES and Abeles RH. Intermediates in the conversion of 5'-S-methylthioadenosine to methionine in Klebsiella pneumoniae. J Biol Chem 263:9598-606 (1988) PMID:2838472
* Wray JW and Abeles RH. The methionine salvage pathway in Klebsiella pneumoniae and rat liver. Identification and characterization of two novel dioxygenases. J Biol Chem 270:3147-53 (1995) PMID:7852397
